MNXR112605: R09168

Reaction: Pyrene-4,5-oxide (MNXM12821) + H2O (WATER) = trans-4,5-Dihydroxy-4,5-dihydropyrene (MNXM22120)
Mass and charge balanced.
EC numbers: 3.3.2.-

The same reaction in each source database:
- KEGG R09168: Pyrene-4,5-oxide + H2O <=> trans-4,5-Dihydroxy-4,5-dihydropyrene
- ModelSEED rxn16030 (R09168): H2O + Pyrene-4,5-oxide = trans-4,5-Dihydroxy-4,5-dihydropyrene
